BRD2: innate immunity interactions
Curated in InnateDB. Organism: Homo sapiens.

- BRD2 interacts with ELAVL1 (physical association; BRD2 rna). anti bait coimmunoprecipitation, epithelial cell, cervical cancer cell line, PMID 19322201
- BRD7 interacts with BRD2 (physical association). anti tag coimmunoprecipitation, PMID 16786191; affinity chromatography technology, PMID 16786191